Reaction: 2-Aminobenzoyl-EIKAG-3-nitrotyrosine + H2O <-> 2-Aminobenzoyl-EIK + AG-3-nitrotyrosine (SABIO-RK)

Streptococcus pyogenes: streptopain (EC 3.4.22.10), speB (P0C0J0). Source: Substrate specificity of the streptococcal cysteine protease (PMID 11553627).
  - 2-Aminobenzoyl-EIKAG-3-nitrotyrosine + H2O => AG-3-nitrotyrosine + 2-Aminobenzoyl-EIK
  values for wildtype, pH 7.0: kcat/Km(2-Aminobenzoyl-EIKAG-3-nitrotyrosine) 2.7e+05 M^-1 s^-1